VreA (vreA, PA0674); also called pigC

Organism: Pseudomonas aeruginosa PAO1
Location: Outer Membrane
General function: transport
Specific function: signaling receptor activity